MNXR195624: uracil-5-carboxylate carboxy-lyase (uracil-forming)

Reaction: uracil (MNXM1368456) + CO2 (MNXM13) = uracil 5-carboxylate (MNXM1369035) + H(+) (MNXM1)
Mass and charge balanced.
Compounds:
- uracil (MNXM1368456; chebi:17568), C4H4N2O2, charge 0, SMILES O=C1C=CNC(=O)N1
- CO2 (MNXM13; chebi:16526), CO2, charge 0, SMILES O=C=O
- uracil 5-carboxylate (MNXM1369035; chebi:58159), C5H3N2O4, charge -1, SMILES O=C1NC=C(C(=O)[O-])C(=O)N1
- H(+) (MNXM1; mnx:PROTON), H, charge 1, SMILES [H+]
EC numbers: 4.1.1.66 (uracil-5-carboxylate decarboxylase)

The same reaction in each source database:
- KEGG R00973 (uracil-5-carboxylate carboxy-lyase (uracil-forming)): Uracil 5-carboxylate <=> Uracil + CO2
- MetaCyc URACIL-5-CARBOXYLATE-DECARBOXYLASE-RXN: uracil 5-carboxylate + H+ => uracil + CO2
- Rhea 17685: uracil 5-carboxylate + H(+) = uracil + CO2
